A lipid-related gene of Rattus norvegicus (LIPID MAPS Proteome Database).

EC Number: 2.3.1.97
Catalytic Activity: Tetradecanoyl-CoA + glycylpeptide = CoA + N- tetradecanoylglycylpeptide
Function: Adds a myristoyl group to the N-terminal glycine residue of certain cellular proteins
Similarity: Belongs to the NMT family
GO function: glycylpeptide N-tetradecanoyltransferase activity (TAS)
GO process: N-terminal peptidyl-glycine N-myristoylation (TAS); N-terminal protein myristoylation (TAS)
GO component: cytoplasm (TAS)
Domains: Acyl-CoA N-acyltransferase; Myristoyl-CoA:protein N-myristoyltransferase; Myristoyl-CoA:protein N-myristoyltransferase, C-terminal; Myristoyl-CoA:protein N-myristoyltransferase, N-terminal; Myristoyl-CoA:protein N-myristoyltransferase, conserved site

The entry described above is Nmt2, N-myristoyltransferase 2 (Rattus norvegicus).